L-threonine degradation via oxydo-reductase pathway in Legionella pneumophila (strain Paris)

Class: Amino-acid degradation

Sub-pathway: glycine from L-threonine
Step 1 of 2: L-threonine 3-dehydrogenase, gene tdh (lpp0757), UniProt Q5X748, EC 1.1.1.103
  L-threonine + NAD(+) = (2S)-2-amino-3-oxobutanoate + NADH + H(+) [RHEA:13161]
  Cofactors: Zn(2+)
  Location: Cytoplasm
  Function: Catalyzes the NAD(+)-dependent oxidation of L-threonine to 2-amino-3-ketobutyrate.
  Evidence for the pathway: by sequence model
